His_leader regulon
Shewanella woodyi ATCC 51908, RegPrecise 3

Biological process: Histidine biosynthesis
Regulator family: RF00514
Regulog: His_leader - Shewanellaceae
Regulator type: RNA regulatory element
Size: 6 genes in 1 operons
Method: comparative genomics reconstruction; positions are relative to the first gene's start codon

Regulated operons:
- hisG-hisD-hisC-hisB-hisH-hisA. Element: TGCATCATCACCACC... at -207 (score 46.8). Genes: hisG (Swoo_2092): ATP phosphoribosyltransferase (EC 2.4.2.17); hisD (Swoo_2091): Histidinol dehydrogenase (EC 1.1.1.23); hisC (Swoo_2090): Histidinol-phosphate aminotransferase (EC 2.6.1.9); hisB (Swoo_2089): Histidinol-phosphatase (EC 3.1.3.15) / Imidazoleglycerol-phosphate dehydratase (EC 4.2.1.19); hisH (Swoo_2088): Imidazole glycerol phosphate synthase amidotransferase subunit (EC 2.4.2.-); hisA (Swoo_2087): Phosphoribosylformimino-5-aminoimidazole carboxamide ribotide isomerase (EC 5.3.1.16).
